Tricarboxylic acid cycle in Colwellia psychrerythraea (strain 34H / ATCC BAA-681) (Vibrio psychroerythus)

Class: Carbohydrate metabolism

Sub-pathway: succinate from succinyl-CoA (ligase route)
Step 1 of 1: Succinate--CoA ligase [ADP-forming] subunit beta, gene sucC (CPS_2221), UniProt Q482S1, EC 6.2.1.5
  succinyl-CoA + ADP + phosphate => succinate + ATP + CoA [RHEA:17661]
  succinyl-CoA + GDP + phosphate => GTP + succinate + CoA [RHEA:22120]
  Cofactors: Mg(2+)
  Evidence for the pathway: by sequence model
